# Eupatoriochromene
KEGG compound C09006
Also called: 1-(7-Hydroxy-2,2-dimethyl-2H-1-benzopyran-6-yl)-ethanone

Properties
* Formula: C13H14O3
* Exact mass: 218.0943
* Mol weight: 218.25

Cross-references
* CAS: 19013-03-7
* PubChem: 11198
* ChEBI: 4936
* KNApSAcK: C00002427
* J-GLOBAL: J13.475I
